Nitrosomethylurethane
Rattus norvegicus, Comparative Toxicogenomics Database, MeSH D009605

Interactions in context:
- Nitrosomethylurethane results in increased phosphorylation of and results in increased activity of MAP2K1 protein (PMID 12693035)
- 2-(2-amino-3-methoxyphenyl)-4H-1-benzopyran-4-one inhibits the reaction [Nitrosomethylurethane results in increased activity of MAPK1 protein] (PMID 12693035)
- Nitrosomethylurethane results in increased phosphorylation of and results in increased activity of MAPK1 protein (PMID 12693035)
- Nitrosomethylurethane results in increased phosphorylation of and results in increased activity of MAPK14 protein (PMID 12693035)
- 2-(2-amino-3-methoxyphenyl)-4H-1-benzopyran-4-one inhibits the reaction [Nitrosomethylurethane results in increased activity of MAPK3 protein] (PMID 12693035)
- Nitrosomethylurethane results in increased phosphorylation of and results in increased activity of MAPK3 protein (PMID 12693035)
- Nitrosomethylurethane results in increased phosphorylation of and results in increased activity of MAPK8 protein (PMID 12693035)
